Impaired ribosome biogenesis
Impaired ribosome biogenesis: mechanisms and relevance to cancer and aging. Zsofia Turi, et al. Aging (Albany NY). 2019 Apr 30;11(8):2512-2540. PMC6520011, F1

Impaired ribosome biogenesis. Impairment of multiple ribosome biogenesis stages (in bold black) activate p53 via the RPL5/RPL11/5S rRNA/Mdm2 pathway and is associated with various ribosomopathies (in red) TCS (Treacher Collins syndrome), DC (dyskeratosis congenital), SDS (Shwachman-Diamond syndrome), DBA (Diamond-Blackfan anemia) 5q- (5q- syndrome).

Text mining of the figure suggests these Homo sapiens genes: POLI, RPL11, RPL5, SDS, MDM2
Text mining of the figure suggests these Mus musculus genes: Poli, Rpl11, Rpl5, Sds, Mdm2
